MNXR156076: Enoyl-CoA hydratase (20:6(2E,5Z,8Z,11Z,14Z,17Z))

Reaction: 3-hydroxy-(5Z,8Z,11Z,14Z,17Z)-eicosapentaenoyl-CoA = (2E,5Z,8Z,11Z,14Z,17Z)-eicosahexaenoyl-CoA + H2O
Not balanced or not checked.
Compounds:
- 3-hydroxy-(5Z,8Z,11Z,14Z,17Z)-eicosapentaenoyl-CoA (MNXM1091784; biggM:3heico58111417coa)
- (2E,5Z,8Z,11Z,14Z,17Z)-eicosahexaenoyl-CoA (MNXM1092944; biggM:eico258111417coa)
- H2O (WATER; mnx:WATER), H2O, charge 0, SMILES [H]O[H]

The same reaction in each source database:
- BiGG ECH206_2E5Z8Z11Z14Z17Z_x (Enoyl-CoA hydratase (20:6(2E,5Z,8Z,11Z,14Z,17Z))): 3-hydroxy-(5Z,8Z,11Z,14Z,17Z)-eicosapentaenoyl-CoA = H2O H2O + (2E,5Z,8Z,11Z,14Z,17Z)-eicosahexaenoyl-CoA
